RGS11: pathway-derived functional interactions
Reactome functional interaction network. Organism: Homo sapiens.

- RGS11 acts on [catalysis, same complex, shared input] GNAI1, GNAI2, GNAI3.
- RGS11 acts on [catalysis] GNAO1.
- RGS11 is functionally linked, without direction, to [same complex, shared input] GNAT3.